Pathway: 1-deoxy-D-xylulose 5-phosphate biosynthesis
Organism: Chlamydia felis (strain Fe/C-56) (Chlamydophila felis)

Class: Metabolic intermediate biosynthesis

Sub-pathway: 1-deoxy-D-xylulose 5-phosphate from D-glyceraldehyde 3-phosphate and pyruvate
Step 1 of 1: 1-deoxy-D-xylulose-5-phosphate synthase, gene dxs (CF0699), UniProt Q253R7, EC 2.2.1.7
  D-glyceraldehyde 3-phosphate + pyruvate + H(+) = 1-deoxy-D-xylulose 5-phosphate + CO2 [RHEA:12605]
  Cofactors: Mg(2+), thiamine diphosphate
  Evidence for the pathway: by sequence model
